SLC6A2 (Homo sapiens): relations recorded in Recon X
These relations were computed from reaction records, so a cited paper may support only one of the underlying steps.

SLC6A2 catalyses a step that follows the step catalysed by ATP1A1 [PMID 2008212, 2430951, 2477373, 2559024, 2838329, 8798450 and 14 more]; ATP1A2 [PMID 2008212, 2430951, 2477373, 2559024, 2838329, 8798450 and 14 more]; ATP1A3 [PMID 2008212, 2430951, 2477373, 2559024, 2838329, 8798450 and 14 more]; ATP1A4 [PMID 2008212, 2430951, 2477373, 2559024, 2838329, 8798450 and 14 more]; ATP1B1 [PMID 2008212, 2430951, 2477373, 2559024, 2838329, 8798450 and 14 more]; ATP1B2 [PMID 2008212, 2430951, 2477373, 2559024, 2838329, 8798450 and 14 more]; ATP1B3 [PMID 2008212, 2430951, 2477373, 2559024, 2838329, 8798450 and 14 more]; ATP1B4 [PMID 8833915, 9159180, 10456317, 12719981]; CLTRN [PMID 12719981, 15632147, 18195088, 18400692, 19184091, 19657969]; DBH [PMID 12719981]; MOXD1 [PMID 12719981]; PRDX6 [PMID 9164836, 12719981]; RRM1 [PMID 1324004, 2206910, 12719981, 14722772, 15166008, 16956961 and 2 more]; RRM2 [PMID 1324004, 2206910, 12719981, 14722772, 15166008, 16956961 and 2 more]; RRM2B [PMID 1324004, 2206910, 12719981, 14722772, 15166008, 16956961 and 2 more]; SLC10A2 [PMID 6469982, 7592981, 8132774, 9109432, 12719981, 12851823 and 1 more]; SLC12A1 [PMID 7629105, 8640224, 10617769, 12657561, 12719981, 12739168]; SLC12A3 [PMID 8528245, 8670281, 8812482, 12719981, 12739168]; SLC13A1 [PMID 10811962, 11161786, 12719981]; SLC13A2 [PMID 8946005, 8967342, 12177002, 12445824, 12719981]; SLC13A3 [PMID 10099705, 10794676, 12719981]; SLC13A4 [PMID 10535998, 12719981, 15607730]; SLC13A5 [PMID 8946005, 8967342, 12177002, 12445824, 12719981]; SLC17A1 [PMID 8815811, 12719981, 12750889, 12759754, 12811560]; SLC17A2 [PMID 8815811, 12719981, 12750889, 12759754, 12811560].
SLC6A2 catalyses a step that follows the step catalysed by SLC17A3 [PMID 8815811, 12719981, 12750889, 12759754, 12811560]; SLC17A4 [PMID 8815811, 12719981, 12750889, 12759754, 12811560]; SLC18A2 [PMID 2008212, 10684912, 11875370, 12519779, 12719981, 12827358 and 4 more]; SLC1A1 [PMID 12719981, 14530974]; SLC1A2 [PMID 12719981, 14530974]; SLC1A4 [PMID 11824937, 12719981, 14502423, 14530974]; SLC1A5 [PMID 12719981, 14530974]; SLC1A6 [PMID 12719981, 14530974]; SLC1A7 [PMID 12719981, 14530974]; SLC20A1 [PMID 8815811, 12719981, 12750889, 12759754, 12811560]; SLC22A2 [PMID 12719981, 12883891]; SLC22A3 [PMID 12719981, 12883891]; SLC22A5 [PMID 10747860, 10891391, 10930503, 11133652, 11325958, 12719981 and 1 more]; SLC23A1 [PMID 10471399, 10556483, 10556521, 10631088, 11396616, 12719981 and 3 more]; SLC24A2 [PMID 9478004, 10484410, 10662833, 11294880, 12379639, 12719981 and 1 more]; SLC24A3 [PMID 9478004, 10484410, 10662833, 11294880, 12379639, 12719981 and 1 more]; SLC25A20 [PMID 10823827, 12719981]; SLC27A2 [PMID 10479480, 12719981, 12856180, 15522816]; SLC27A3 [PMID 9878842, 12719981, 12856180, 15522816]; SLC27A4 [PMID 9878842, 12719981, 12856180, 15522816]; SLC27A5 [PMID 10479480, 12719981, 12856180, 15522816]; SLC28A2 [PMID 12719981, 12856181]; SLC28A3 [PMID 12719981, 12856181]; SLC34A2 [PMID 8815811, 12719981, 12750889, 12759754, 12811560]; SLC34A3 [PMID 8815811, 12719981, 12750889, 12759754, 12811560].
SLC6A2 catalyses a step that follows the step catalysed by SLC38A1 [PMID 1348489, 1376926, 7534987, 8954799, 10391915, 10747860 and 10 more]; SLC38A2 [PMID 1348489, 7534987, 8954799, 10747860, 10891391, 10930503 and 8 more]; SLC38A3 [PMID 10823827, 12719981, 12845534, 18195088]; SLC38A4 [PMID 1348489, 1376926, 7534987, 8954799, 10391915, 10747860 and 10 more]; SLC38A5 [PMID 10823827, 12719981, 12845534, 18195088]; SLC3A1 [PMID 12719981, 14770310]; SLC3A2 [PMID 1348489, 1376926, 7534987, 8954799, 10391915, 10891391 and 10 more]; SLC4A10 [PMID 12719981, 14722772]; SLC4A7 [PMID 2008212, 9235899, 9651366, 10347222, 10362779, 10545938 and 10 more]; SLC4A8 [PMID 12719981, 14722772]; SLC5A1 [PMID 1372904, 2490366, 7537337, 7789985, 8063771, 8559252 and 11 more]; SLC5A10 [PMID 1372904, 1415574, 7537337, 7789985, 8282810, 11133510 and 4 more]; SLC5A11 [PMID 1372904, 7537337, 7789985, 12039040, 12133831, 12719981 and 2 more]; SLC5A12 [PMID 1372904, 1415574, 7537337, 7789985, 8282810, 11133510 and 4 more]; SLC5A2 [PMID 1372904, 1415574, 7537337, 7789985, 8282810, 11133510 and 4 more]; SLC5A3 [PMID 1372904, 1415574, 2490366, 7537337, 7789985, 8063771 and 15 more]; SLC5A5 [PMID 1372904, 2490366, 7537337, 7789985, 8063771, 8559252 and 9 more]; SLC5A7 [PMID 11027560, 11068039, 12675135, 12719981]; SLC5A9 [PMID 1372904, 1415574, 7537337, 7789985, 8282810, 11133510 and 5 more]; SLC6A1 [PMID 12719981]; SLC6A11 [PMID 12719981]; SLC6A12 [PMID 12719981]; SLC6A13 [PMID 12719981]; SLC6A14 [PMID 1348489, 1376926, 7534987, 8954799, 10391915, 10747860 and 12 more]; SLC6A20 [PMID 12719981, 15632147, 18195088, 18400692, 19184091, 19657969].
SLC6A2 catalyses a step that follows the step catalysed by SLC6A3 [PMID 12719981]; SLC6A4 [PMID 12719981]; SLC6A5 [PMID 12719981]; SLC6A6 [PMID 1324004, 2206910, 8010975, 12719981, 15166008, 16956961 and 2 more]; SLC6A7 [PMID 12719981]; SLC6A8 [PMID 12719981]; SLC7A1 [PMID 1348489, 1376926, 7534987, 8954799, 10391915, 10747860 and 10 more]; SLC7A2 [PMID 1348489, 1376926, 7534987, 8954799, 10391915, 10747860 and 10 more]; SLC7A3 [PMID 1348489, 1376926, 7534987, 8954799, 10391915, 10747860 and 10 more]; SLC7A5 [PMID 12719981, 14770309, 14770310]; SLC7A6 [PMID 11546643, 12719981, 14770309, 14770310, 18195088]; SLC7A7 [PMID 11546643, 12719981, 14770310, 18195088]; SLC7A9 [PMID 12719981, 12811560]; SLC8A2 [PMID 2484986, 12406570, 12719981]; SLC9A1 [PMID 2536298, 2581505, 7631746, 7759094, 8199403, 8595899 and 4 more]; SLC9A2 [PMID 2536298, 2581505, 7631746, 7759094, 8199403, 8595899 and 4 more]; SLC9A3 [PMID 2536298, 2581505, 7631746, 7759094, 8199403, 8595899 and 4 more]; SLC9A4 [PMID 2536298, 2581505, 7631746, 7759094, 8199403, 8595899 and 4 more]; SLC9A7 [PMID 11279194, 12719981, 15522866]; SLC9A8 [PMID 11279194, 12719981, 15522866].
SLC6A2 catalyses a step that precedes the step catalysed by AOC1 [PMID 8920635, 9653080, 12719981, 15035803]; AOC2 [PMID 8920635, 9653080, 12719981, 15035803]; AOC3 [PMID 8920635, 9653080, 12719981, 15035803]; ATP1A1 [PMID 2008212, 2430951, 2477373, 2559024, 2838329, 8798450 and 13 more]; ATP1A2 [PMID 2008212, 2430951, 2477373, 2559024, 2838329, 8798450 and 13 more]; ATP1A3 [PMID 2008212, 2430951, 2477373, 2559024, 2838329, 8798450 and 13 more]; ATP1A4 [PMID 2008212, 2430951, 2477373, 2559024, 2838329, 8798450 and 13 more]; ATP1B1 [PMID 2008212, 2430951, 2477373, 2559024, 2838329, 8798450 and 13 more]; ATP1B2 [PMID 2008212, 2430951, 2477373, 2559024, 2838329, 8798450 and 13 more]; ATP1B3 [PMID 2008212, 2430951, 2477373, 2559024, 2838329, 8798450 and 13 more]; ATP1B4 [PMID 8833915, 9159180, 10456317, 12719981]; CLTRN [PMID 12719981, 15632147, 18195088, 18400692, 19184091, 19657969]; COMT [PMID 1847521, 12719981, 17880176]; COMTD1 [PMID 12719981]; DBH [PMID 12719981]; MAOA [PMID 2008212, 8211186, 8920635, 9653080, 10684912, 11812236 and 2 more]; MAOB [PMID 8920635, 9653080, 12719981, 15035803]; MOXD1 [PMID 12719981]; PNMT [PMID 2008212, 3372503, 10684912, 11900856, 12719981, 13863458]; PRDX6 [PMID 9164836, 12719981]; RRM1 [PMID 1324004, 2206910, 12719981, 14722772, 15166008, 16956961 and 2 more]; RRM2 [PMID 1324004, 2206910, 12719981, 14722772, 15166008, 16956961 and 2 more]; RRM2B [PMID 1324004, 2206910, 12719981, 14722772, 15166008, 16956961 and 2 more]; SLC10A2 [PMID 6469982, 7592981, 8132774, 9109432, 12719981, 12851823 and 1 more]; SLC12A1 [PMID 7629105, 8640224, 10617769, 12657561, 12719981, 12739168].
SLC6A2 catalyses a step that precedes the step catalysed by SLC12A3 [PMID 8528245, 8670281, 8812482, 12719981, 12739168]; SLC13A1 [PMID 10811962, 11161786, 12719981]; SLC13A2 [PMID 8946005, 8967342, 12177002, 12445824, 12719981]; SLC13A3 [PMID 10099705, 10794676, 12719981]; SLC13A4 [PMID 10535998, 12719981, 15607730]; SLC13A5 [PMID 8946005, 8967342, 12177002, 12445824, 12719981]; SLC17A1 [PMID 8815811, 12719981, 12750889, 12759754, 12811560]; SLC17A2 [PMID 8815811, 12719981, 12750889, 12759754, 12811560]; SLC17A3 [PMID 2008212, 8815811, 10684912, 12719981, 12750889, 12759754 and 2 more]; SLC17A4 [PMID 8815811, 12719981, 12750889, 12759754, 12811560]; SLC18A2 [PMID 12719981, 12827358, 15383652]; SLC1A1 [PMID 12719981, 14530974]; SLC1A2 [PMID 12719981, 14530974]; SLC1A4 [PMID 11824937, 12719981, 14502423, 14530974]; SLC1A5 [PMID 12719981, 14530974]; SLC1A6 [PMID 12719981, 14530974]; SLC1A7 [PMID 12719981, 14530974]; SLC20A1 [PMID 8815811, 12719981, 12750889, 12759754, 12811560]; SLC22A2 [PMID 12719981, 12883891]; SLC22A3 [PMID 12719981, 12883891]; SLC22A5 [PMID 10747860, 10891391, 10930503, 11133652, 11325958, 12719981 and 1 more]; SLC23A1 [PMID 10471399, 10556483, 10556521, 10631088, 11396616, 12719981 and 3 more]; SLC24A2 [PMID 9478004, 10484410, 10662833, 11294880, 12379639, 12719981 and 1 more]; SLC24A3 [PMID 9478004, 10484410, 10662833, 11294880, 12379639, 12719981 and 1 more]; SLC25A20 [PMID 10823827, 12719981].
SLC6A2 catalyses a step that precedes the step catalysed by SLC27A2 [PMID 10479480, 12719981, 12856180, 15522816]; SLC27A3 [PMID 9878842, 12719981, 12856180, 15522816]; SLC27A4 [PMID 9878842, 12719981, 12856180, 15522816]; SLC27A5 [PMID 10479480, 12719981, 12856180, 15522816]; SLC28A2 [PMID 12719981, 12856181]; SLC28A3 [PMID 12719981, 12856181]; SLC34A2 [PMID 8815811, 12719981, 12750889, 12759754, 12811560]; SLC34A3 [PMID 8815811, 12719981, 12750889, 12759754, 12811560]; SLC38A1 [PMID 1348489, 1376926, 7534987, 8954799, 10391915, 10747860 and 10 more]; SLC38A2 [PMID 1348489, 7534987, 8954799, 10747860, 10891391, 10930503 and 8 more]; SLC38A3 [PMID 10823827, 12719981, 12845534, 18195088]; SLC38A4 [PMID 1348489, 1376926, 7534987, 8954799, 10391915, 10747860 and 10 more]; SLC38A5 [PMID 10823827, 12719981, 12845534, 18195088]; SLC3A1 [PMID 12719981, 14770310]; SLC3A2 [PMID 1348489, 1376926, 7534987, 8954799, 10391915, 10891391 and 10 more]; SLC4A10 [PMID 12719981, 14722772]; SLC4A7 [PMID 2008212, 9235899, 9651366, 10347222, 10362779, 10545938 and 9 more]; SLC4A8 [PMID 12719981, 14722772]; SLC5A1 [PMID 1372904, 2490366, 7537337, 7789985, 8063771, 8559252 and 11 more]; SLC5A10 [PMID 1372904, 1415574, 7537337, 7789985, 8282810, 11133510 and 4 more]; SLC5A11 [PMID 1372904, 7537337, 7789985, 12039040, 12133831, 12719981 and 2 more]; SLC5A12 [PMID 1372904, 1415574, 7537337, 7789985, 8282810, 11133510 and 4 more]; SLC5A2 [PMID 1372904, 1415574, 7537337, 7789985, 8282810, 11133510 and 4 more]; SLC5A3 [PMID 1372904, 1415574, 2490366, 7537337, 7789985, 8063771 and 15 more]; SLC5A5 [PMID 1372904, 2490366, 7537337, 7789985, 8063771, 8559252 and 9 more].
SLC6A2 catalyses a step that precedes the step catalysed by SLC5A7 [PMID 11027560, 11068039, 12675135, 12719981]; SLC5A9 [PMID 1372904, 1415574, 7537337, 7789985, 8282810, 11133510 and 5 more]; SLC6A1 [PMID 12719981]; SLC6A11 [PMID 12719981]; SLC6A12 [PMID 12719981]; SLC6A13 [PMID 12719981]; SLC6A14 [PMID 1348489, 1376926, 7534987, 8954799, 10391915, 10747860 and 12 more]; SLC6A20 [PMID 12719981, 15632147, 18195088, 18400692, 19184091, 19657969]; SLC6A3 [PMID 12719981]; SLC6A4 [PMID 12719981]; SLC6A5 [PMID 12719981]; SLC6A6 [PMID 1324004, 2206910, 8010975, 12719981, 15166008, 16956961 and 2 more]; SLC6A7 [PMID 12719981]; SLC6A8 [PMID 12719981]; SLC7A1 [PMID 1348489, 1376926, 7534987, 8954799, 10391915, 10747860 and 10 more]; SLC7A2 [PMID 1348489, 1376926, 7534987, 8954799, 10391915, 10747860 and 10 more]; SLC7A3 [PMID 1348489, 1376926, 7534987, 8954799, 10391915, 10747860 and 10 more]; SLC7A5 [PMID 12719981, 14770309, 14770310]; SLC7A6 [PMID 11546643, 12719981, 14770309, 14770310, 18195088]; SLC7A7 [PMID 11546643, 12719981, 14770310, 18195088]; SLC7A9 [PMID 12719981, 12811560]; SLC8A2 [PMID 2484986, 12406570, 12719981]; SLC9A1 [PMID 2536298, 2581505, 7631746, 7759094, 8199403, 8595899 and 4 more]; SLC9A2 [PMID 2536298, 2581505, 7631746, 7759094, 8199403, 8595899 and 4 more]; SLC9A3 [PMID 2536298, 2581505, 7631746, 7759094, 8199403, 8595899 and 4 more].
SLC6A2 catalyses a step that precedes the step catalysed by SLC9A4 [PMID 2536298, 2581505, 7631746, 7759094, 8199403, 8595899 and 4 more]; SLC9A7 [PMID 2008212, 10684912, 11279194, 11940519, 12719981, 15522866]; SLC9A8 [PMID 2008212, 10684912, 11279194, 12719981, 15522866]; SULT1A2 [PMID 11535246, 12719981, 15293241].
SLC6A2 controls transport of the chemical Sodium [PMID 12719981]; dopaminium(1+) [PMID 12719981]; noradrenaline [PMID 12719981].